Complex: NRIP1-Rxra-THRB complex
Organism: Mammalia
Source: CORUM 5.0

Subunits:
- NRIP1
- Rxra
- THRB